perfluorooctanoic acid
Tursiops truncatus, Comparative Toxicogenomics Database, MeSH C023036

Perfluorooctanoic acid results in increased expression of mRNA:
- ARHGAP35, BUB1, CAND1, CAT, CDC42BPA, CES1, CLUH, COX3, CXCL8, DNAJA4, DNAJB1, EZR, FGA, GBA2, GCN1, GIP, GOLT1A, HADHB, HIVEP1, HSPA5, IFIT1, JUN, LARP1, MACF1, NGLY1, NOP56, NSF, POLR1D, PSORS1C2, PTBP2, PUM2, PUM3, RAD23A, RGS2, SEC63, SLC16A1, TLN1, TRIM63, TXNIP, UTRN, VEGFA (PMID 26794494)

Perfluorooctanoic acid results in decreased expression of mRNA:
- ANKRD1, APBB1IP, BHMT, C1GALT1C1, C5, CCAR1, CCL14, CFI, CHPT1, CKMT2, CSRP3, ERH, FAM83B, FCGR3A, FGB, GINM1, GLRX, MKLN1, MLF1, NCBP2, NFU1, OFD1, PGA5, PHF20L1, PSPH, RBL2, RDH1, RFC2, RPSA, SH3BGR, SLC38A4, SMU1, TTN, VTI1B (PMID 26794494)

Perfluorooctanoic acid affects the expression of mRNA:
- FRYL (PMID 26794494)
